Reaction: Pyruvate <-> Pyruvate (SABIO-RK)

Homo sapiens: enzyme, SLC16A7 (O60669). Source: Human monocarboxylate transporter 2 (MCT2) is a high affinity pyruvate transporter (PMID 9786900).
  Pyruvate => Pyruvate; tissue liver; rate law Michaelis-Menten; recombinant; 22 °C; Km(Pyruvate) 2.5e-05 M, concentration(Pyruvate) 0.0005 to 0.015 M
Homo sapiens: enzyme, SLC16A1 (P53985). Source: Human monocarboxylate transporter 2 (MCT2) is a high affinity pyruvate transporter (PMID 9786900).
  Pyruvate => Pyruvate; rate law Michaelis-Menten; recombinant; 22 °C; concentration(Pyruvate) 0 to 0.015 M, Km(Pyruvate) 0.0025 M
Mus musculus: enzyme, Slc16a1 (P53986). Source: The kinetics, substrate and inhibitor specificity of the lactate transporter of Ehrlich-Lettre tumour cells studied with the intracellular pH indicator BCECF (PMID 7818477).
  Pyruvate => Pyruvate; tissue Ehrlich ascites tumor cell; pH 7.4, 25 °C; concentration(Pyruvate) 0.0005 to 0.01 M, Vmax 0.00022 ± 4.517e-05 M s^-1, rate const. 0.0063 ± 0.00445 s^-1, Km(Pyruvate) 0.00072 ± 5e-05 M
Plasmodium falciparum: enzyme. Source: Construction and validation of a detailed kinetic model of glycolysis in Plasmodium falciparum (PMID 25693925).
  Pyruvate => Pyruvate; Ki(L-Lactate) 0.000358 M, Vmax 0.0036 M s^-1, rate const. 1.167e-05 s^-1, Kd(Pyruvate) 0.0157 M
Rattus norvegicus: enzyme, Slc16a1 (P53987). Source: The kinetics, substrate, and inhibitor specificity of the monocarboxylate (lactate) transporter of rat liver cells determined using the fluorescent intracellular pH indicator, 2',7'-bis(carboxyethyl)-5(6)-carboxyfluorescein (PMID 8557697).
  Pyruvate => Pyruvate; tissue hepatocyte; rate law Michaelis-Menten; pH 7.4, 25 °C; Km(Pyruvate) 0.00127 ± 0.00017 M, Vmax 0.000215 ± 1.333e-05 M s^-1
  Pyruvate => Pyruvate; tissue hepatocyte; rate law Michaelis-Menten; pH 7.4, 4 °C; Km(Pyruvate) 0.0004 to 0.0009 M
Rhizobium leguminosarum: enzyme, mctP (Q1M7A2). Source: A monocarboxylate permease of Rhizobium leguminosarum is the first member of a new subfamily of transporters (PMID 12218032).
  Pyruvate => Pyruvate; 28 °C; Km(Pyruvate) 3.8e-06 ± 1.1e-06 M, concentration(Pyruvate) 5e-06 M, Vmax 1.633e-07 ± 1.667e-08 mol s^-1 g^-1